A lipid-related gene of Homo sapiens (LIPID MAPS Proteome Database).

EC Number: 3.1.2.-
Catalytic Activity: Palmitoyl-protein + H(2)O = palmitate + protein.
Function: Has depalmitoylating activity toward KCNMA1. Does not exhibit phospholipase nor triacylglycerol lipase activity, able to hydrolyze only short chain substrates due to its shallow active site.
Similarity: Belongs to the AB hydrolase superfamily. AB hydrolase 2 family.
Subcellular Location: Isoform 1: Cytoplasm, cytosol .
Subcellular Location: Isoform 2: Cytoplasm, cytosol .
GO function: lysophospholipase activity (NAS)
GO process: negative regulation of Golgi to plasma membrane protein transport (IEA); protein depalmitoylation (IEA)
GO component: cytosol (IEA); extracellular vesicular exosome (IDA)
Domains: Alpha/Beta hydrolase fold; Phospholipase/carboxylesterase/thioesterase

Together, these records describe LYPLAL1, lysophospholipase-like 1 (Homo sapiens).